Ganglioside GalNAc-GD1a(NeuGc/NeuAc)(d18:0)

SwissLipids class SLM:000758428.
Synonyms: N-acetyl-beta-D-galactosaminyl-(1->4)-[alpha-N-glycoloylneuraminosyl-(2->3)]-beta-D-galactosyl-(1->3)-N-acetyl-beta-D-galactosaminyl-(1->4)-[N-acetyl-alpha-neuraminosyl-(2->3)]-beta-D-galactosyl-(1->4)-beta-D-glucosyl-(1<->1')-ceramide(d18:0)(2-)
Parent class: N-acetyl-beta-D-galactosaminyl-(1->4)-[alpha-N-glycoloylneuraminosyl-(2->3)]-beta-D-galactosyl-(1->3)-N-acetyl-beta-D-galactosaminyl-(1->4)-[N-acetyl-alpha-neuraminosyl-(2->3)]-beta-D-galactosyl-(1->4)-beta-D-glucosyl-(11')-ceramide(2-)
Formula: C75H126N5O45R
SMILES: [C@@]1(O[C@H]2[C@H]([C@H](O[C@H]([C@@H]2O)O[C@@H]3[C@H](O[C@@H](OC[C@@H]([C@@H](CCCCCCCCCCCCCCC)O)NC(=O)*)[C@@H]([C@H]3O)O)CO)CO)O[C@H]4[C@@H]([C@H]([C@@H](O)[C@H](O4)CO)O[C@@H]5O[C@@H]([C@@H]([C@@H]([C@H]5O)O[C@]6(O[C@]([C@@H]([C@H](C6)O)NC(CO)=O)([C@@H]([C@@H](CO)O)O)[H])C([O-])=O)O[C@H]7[C@@H]([C@H]([C@@H](O)[C@H](O7)CO)O)NC(C)=O)CO)NC(C)=O)(O[C@]([C@H](NC(=O)C)[C@H](C1)O)([C@@H]([C@H](O)CO)O)[H])C([O-])=O
ChEBI: CHEBI:142009
Lipid structures in the class: 85